Underlying renoprotective mechanisms of anthraquinones by regulating IƙB/NF-ƙB, Keap1/Nrf2 and PI3K/Akt/mTOR signaling pathways
Anthraquinones from Rheum officinale Ameliorate Renal Fibrosis in Acute Kidney Injury and Chronic Kidney Disease. Hao-Yu Feng, et al. Drug Des Devel Ther. 2025;19(NA). PMC12246835, F3

The underlying renoprotective mechanisms of anthraquinones by regulating IƙB/NF-ƙB, Keap1/Nrf2 and PI3K/Akt/mTOR signaling pathways. AKI and CKD lead to the activations of proinflammatory IƙB/NF-ƙB and impaired Keap1/Nrf2 signaling pathways as well as PI3K/Akt/mTOR signaling pathways. Treatment with anthraquinones such as rhein, emodin, and chrysophanol could improve renal function and inhibit renal fibrosis by inhibiting oxidative stress and inflammation. Treatment with anthraquinones such as emodin and aloe-emodin could improve renal function, reduce podocyte damage, and inhibit renal fibrosis by regulating the PI3K/Akt/mTOR signaling pathway

Text mining of the figure suggests these Homo sapiens genes: RBX1, CUL3, KEAP1, LOX, GCLC, GCLM, NQO1, PDK1, TSC1, TSC2, OGT, RHEB, MTOR, EIF4E, PTEN
